RHEA:29315: D-galactose 1-phosphate phosphatase

Enzyme classification: EC 3.1.3.94, D-galactose 1-phosphate phosphatase
Equation: alpha-D-galactose 1-phosphate + H2O = D-galactose + phosphate
Left side:
- alpha-D-galactose 1-phosphate [α-D-galactose 1-phosphate(2−)]: CHEBI:58336; formula C6H11O9P, charge -2; SMILES O=P([O-])([O-])O[C@H]1O[C@H](CO)[C@H](O)[C@H](O)[C@H]1O
- H2O [water]: CHEBI:15377; formula H2O, charge 0; SMILES O
Right side:
- D-galactose [D-galactopyranose]: CHEBI:4139; formula C6H12O6, charge 0; SMILES OC[C@H]1OC(O)[C@H](O)[C@@H](O)[C@H]1O
- phosphate [hydrogenphosphate]: CHEBI:43474; formula HO4P, charge -2; SMILES O=P([O-])([O-])O
Reaction SMILES (left to right): O=P([O-])([O-])O[C@H]1O[C@H](CO)[C@H](O)[C@H](O)[C@H]1O.[H]O[H]>>OC[C@H]1OC(O)[C@H](O)[C@@H](O)[C@H]1O.O=P([O-])([O-])O
Status: approved, chemically balanced.
Cross-references: MetaCyc RXN-14938; KEGG R10622

Enzymes curated in Swiss-Prot (9 proteins, 9 organisms):
- Bos taurus (Bovine): IMPA1, Inositol monophosphatase 1 (P20456; physiological direction left-to-right; experimental; PMID:9462881)
- Homo sapiens (Human): IMPA1, Inositol monophosphatase 1 (P29218; physiological direction left-to-right; experimental; PMID:9462881)
- Rattus norvegicus (Rat): Impa1, Inositol monophosphatase 1 (P97697; physiological direction left-to-right; experimental; PMID:9462881)
- Caenorhabditis elegans: ttx-7, Inositol monophosphatase ttx-7 (Q19420; by similarity)
- Dictyostelium discoideum (Social amoeba): impa1, Inositol monophosphatase (Q54U72; by similarity)
- Mus musculus (Mouse): Impa1, Inositol monophosphatase 1 (O55023; physiological direction left-to-right; by similarity)
- Pongo abelii (Sumatran orangutan) (Pongo pygmaeus abelii): IMPA1, Inositol monophosphatase 1 (Q5R4X0; physiological direction left-to-right; by similarity)
- Sus scrofa (Pig): IMPA1, Inositol monophosphatase 1 (O77591; physiological direction left-to-right; by similarity)
- Xenopus laevis (African clawed frog): impa1, Inositol monophosphatase 1 (P29219; physiological direction left-to-right; by similarity)

Literature: PMID:9462881, PMID:4290224
